Data on one enzyme class from the literature (BRENDA) (part 1 of 3)
Reaction: palmitoyl-CoA + [protein]-L-cysteine = [protein]-S-palmitoyl-L-cysteine + CoA

Reaction and mechanism:
- palmitoyl-CoA + [protein]-L-cysteine = [protein]-S-palmitoyl-L-cysteine + CoA (two-step transfer mechanism, ping-pong kinetic mechanism); Homo sapiens, Mus musculus [Jennings 2012]

Natural substrates and products:
- in the absence of cellular factors, palmitoyl-CoA is capable of spontaneously S-acylating cysteinyl thiols, overview; Drosophila melanogaster [Linder 2003]
- in the absence of cellular factors, palmitoyl-CoA is capable of spontaneously S-acylating cysteinyl thiols, overview. Effects of APT1 on palmitate turnover on Gsalpha are not due to effects on the rate of turnover of palmitoyl-CoA; Rattus norvegicus, Saccharomyces cerevisiae [Linder 2003]
- in the absence of cellular factors, palmitoyl-CoA is capable of spontaneously S-acylating cysteinyl thiols, overview. G protein alpha subunit GsR is first acylated at Cys-3, then the palmitate is transferred to the amino group of Gly-2 through a cyclic intermediate as is postulated for hedgehog; Homo sapiens [Linder 2003]
- myristoyl-CoA + [Gialpha1]-L-cysteine <=> [protein]-S-myristoyl-L-cysteine + CoA (GiR1 is myristoylated at its N-terminus and palmitoylated at an adjacent cysteine, substrate of APT1); Rattus norvegicus [Linder 2003]
- palmitoyl-CoA + [endothelial nitric oxide synthase]-L-cysteine <=> [endothelial nitric oxide synthase]-S-palmitoyl-L-cysteine + CoA (isozyme DHHC-21); Homo sapiens [Fernandez-Hernando 2006]
- palmitoyl-CoA + [G protein alpha subunit]-L-cysteine <=> [G protein alpha subunit]-S-palmitoyl-L-cysteine + CoA; Bos taurus, Chlorocebus aethiops [Dunphy 2000]
- palmitoyl-CoA + [G-protein alpha subunit Galphai]-L-cysteine <=> [G-protein alpha subunit Galphai]-S-palmitoyl-L-cysteine + CoA; Bos taurus [Dunphy 2001]
- palmitoyl-CoA + [Ga protein]-L-cysteine <=> [Ga protein]-S-palmitoyl-L-cysteine + CoA (substrate of DHHC3 and DHHC7); Homo sapiens [Mitchell 2006]
- palmitoyl-CoA + [GAP-43 protein]-L-cysteine <=> [GAP-43 protein]-S-palmitoyl-L-cysteine + CoA (substrate of DHHC7 and DHHC15); Homo sapiens [Mitchell 2006]
- palmitoyl-CoA + [Gialpha1]-L-cysteine <=> [Gialpha1]-S-palmitoyl-L-cysteine + CoA; Bos taurus [Dunphy 1996]
- palmitoyl-CoA + [Gialpha1]-L-cysteine <=> [Gialpha1]-S-palmitoyl-L-cysteine + CoA (GiR1 is myristoylated at its amino terminus and palmitoylated at an adjacent cysteine, substrate of APT1); Rattus norvegicus [Linder 2003]
- palmitoyl-CoA + [Gialpha1]-L-cysteine <=> [Gialpha1]-S-palmitoyl-L-cysteine + CoA (Gialpha1 is myristoylated at its amino terminus and palmitoylated at an adjacent cysteine, preferred substrate of APT1); Saccharomyces cerevisiae [Linder 2003]
- palmitoyl-CoA + [H-Ras]-L-cysteine <=> [H-Ras]-S-palmitoyl-L-cysteine + CoA (H-Ras is palmitoylated at two cysteine residues immediately upstream of its farnesylated and carboxylmethylated C-terminus, substrate of APT1); Rattus norvegicus, Saccharomyces cerevisiae [Linder 2003]
- palmitoyl-CoA + [Lck]-L-cysteine <=> [Lck]-S-palmitoyl-L-cysteine + CoA (nonreceptor tyrosine kinase); Homo sapiens [Mitchell 2006]
- palmitoyl-CoA + [protein]-L-cysteine -> [protein]-S-palmitoyl-L-cysteine + CoA (PAT10-mediated palmitoylation is critical for vacuolar function by regulating membrane association or the activities of tonoplast proteins); Arabidopsis thaliana [Zhou 2013]
- palmitoyl-CoA + [protein]-L-cysteine <=> [protein]-S-palmitoyl-L-cysteine + CoA; Bos taurus, Chlorocebus aethiops, Saccharomyces cerevisiae, Saccharomyces cerevisiae BJ3505, Rattus norvegicus, Homo sapiens, Mus musculus, Drosophila melanogaster, Arabidopsis thaliana [Veit 1998, Dunphy 2000, Veit 2003, Dunphy 1996, Dunphy 2001, Jennings 2012, Fernandez-Hernando 2006, Mitchell 2006, Zeidman 2011, Hemsley 2005, Batistic 2012]
- palmitoyl-CoA + [protein]-L-cysteine <=> [protein]-S-palmitoyl-L-cysteine + CoA (S-palmitoylation is the reversible addition of palmitate or other long chain fatty acids to proteins at cysteine residues via a thioester linkage. The types of proteins that undergo palmitoylation are quite diverse and include intrinsic and peripherally associated membrane proteins, as well as mitochondrial proteins); Drosophila melanogaster, Homo sapiens, Rattus norvegicus, Saccharomyces cerevisiae [Linder 2003]
- palmitoyl-CoA + [PSD95]-L-cysteine <=> [Ras]-S-palmitoyl-L-cysteine + CoA (possible substrate of DHHC15 and, to a lesser extent, DHHC2, DHHC3, and DHHC7); Homo sapiens [Mitchell 2006]
- palmitoyl-CoA + [Ras1p]-L-cysteine <=> [Ras1p]-S-palmitoyl-L-cysteine + CoA (Ras oncogene homologues, Ras1p and Ras2p, undergo reversible palmitoylation by Erf2p on a Cys residue adjacent to the canonical CaaX box prenylation motif at the C-terminus of the protein); Saccharomyces cerevisiae [Linder 2003]
- palmitoyl-CoA + [Ras2p]-L-cysteine <=> [Ras2p]-S-palmitoyl-L-cysteine + CoA (Ras oncogene homologues, Ras1p and Ras2p, undergo reversible palmitoylation by Erf2p on a Cys residue adjacent to the canonical CaaX box prenylation motif at the C-terminus of the protein. both Erf2p and Erf4p are involved in the palmitoylation of Ras2p, overview. Mutation of the palmitoylated Cys to Ser abolishes palmitoylation and results in a mislocalization of Ras2p from the plasma membrane to endomembranes. Yeast Erf2p-Erf4p Ras PAT work best with yeast Ras2 protein and less well with mammalian myristoylated GiR subunits or mammalian Ha-Ras. Long chain acyl-CoA substrates, 16 and 18 carbons, are preferred over shorter acyl chains, below 14 carbons); Saccharomyces cerevisiae [Linder 2003]
- palmitoyl-CoA + [Ras]-L-cysteine <=> [Ras]-S-palmitoyl-L-cysteine + CoA (by Ras PAT containing the DHHC9 protein subunit); Homo sapiens [Mitchell 2006]
- palmitoyl-CoA + [Ras]-L-cysteine <=> [Ras]-S-palmitoyl-L-cysteine + CoA (yeast Ras protein is a substrate of Erf2); Saccharomyces cerevisiae [Mitchell 2006]
- palmitoyl-CoA + [RGS4]-L-cysteine <=> [RGS4]-S-palmitoyl-L-cysteine + CoA (RGS4 is palmitoylated at two cysteine residues near its amino terminus (C2 and C12) and a cysteine residue in the RGS core domain, substrate of APT1); Rattus norvegicus, Saccharomyces cerevisiae [Linder 2003]
- palmitoyl-CoA + [rhodopsin]-L-cysteine <=> [rhodopsin]-S-palmitoyl-L-cysteine + CoA (PAT incorporates fatty acid into rhodopsin with higher efficiency, 10times higher initial rate, as compared to autoacylation, presence of deacylated, free cysteine residues in dark-adapted rhodopsin increases palmitoylation via PAT); Bos taurus [Veit 1998]
- palmitoyl-CoA + [SNAP-25]-L-cysteine <=> [SNAP-25]-S-palmitoyl-L-cysteine + CoA (substrate of DHHC3 and DHHC7); Homo sapiens [Mitchell 2006]
- palmitoyl-CoA + [Vac8]-L-cysteine <=> [Vac8]-S-palmitoyl-L-cysteine + CoA (Vac8 is a substrate of Pfa3, Vac8 is a myristoylated and palmitoylated protein that localizes to the vacuolar membrane and is required for vacuolar fusion); Saccharomyces cerevisiae [Mitchell 2006]
- palmitoyl-CoA + [Vac8p]-L-cysteine <=> [Vac8p]-S-palmitoyl-L-cysteine + CoA (recombinant Vac8p is palmitoylated when added to vacuoles and is anchored to membranes after modiĀ¢cation); Saccharomyces cerevisiae, Saccharomyces cerevisiae BJ3505 [Veit 2003]
- palmitoyl-CoA + [Yck2]-L-cysteine <=> [Yck2]-S-palmitoyl-L-cysteine + CoA (yeast casein kinase Yck2 is a substrate of Akr1); Saccharomyces cerevisiae [Mitchell 2006]
- palmitoyl-CoA + [Yck2p]-L-cysteine <=> [Yck2p]-S-palmitoyl-L-cysteine + CoA (Akr1p is a palmitoyltransferase for Yck2p that catalyzes the transfer of palmitate from palmitoyl-CoA to a C-terminal Cys residue, formation of an Akr1p-palmitoyl intermediate); Saccharomyces cerevisiae [Linder 2003]

Substrates and products:
- APT1 has acyl-CoA hydrolase activity; Rattus norvegicus, Saccharomyces cerevisiae [Linder 2003]
- DHHC2 has a broad protein substrate specificity. DHHC2 transfers fatty acids from all acyl-CoA chain lengths tested, consistent with it having a broad specificity for long chain acyl-CoAs, and acyl-CoAs of 14 carbons and longer inhibit palmitoyl-CoA labeling of both substrate and enzyme. The acyl-CoA chain length specificity of DHHC enzyme autoacylation parallels substrate specificity, overview; Homo sapiens [Jennings 2012]
- DHHC3 has a broad protein substrate specificity, but only myristoyl-, palmitoyl-, and palmioleoyl-CoA are effective, and longer acyl-CoAs compete less well. The acyl-CoA chain length specificity of DHHC enzyme autoacylation parallels substrate specificity, overview; Mus musculus [Jennings 2012]
- G-protein substrate specificity of PAT activity, overview. Mutation of the prenylated cysteine residue to serine, C68S, in the gamma2 subunit yields a nonprenylated gamma that heterodimerizes with the beta1 subunit. The mutant betagammaC68S binds to myristoylated rGialpha1, forming a heterotrimer that is acylated in vitro with efficiency similar to that of the wild-type heterotrimer; Rattus norvegicus [Dunphy 1996]
- Kinetics and substrate specificity of PAT, overview; Bos taurus [Veit 1998]
- PAT activity displays specificity for the acyl donor, efficiently utilizing long-chain acyl-CoAs, but not free fatty acid or S-palmitoyl-N-acetylcysteamine. PAT also shows thiolase activity; Bos taurus, Chlorocebus aethiops [Dunphy 2000]
- PAT fatty acyl-CoA chain length specificity in vitro, overview. PAT shows G-protein substrate specificity of PAT activity, overview. Mutation of the prenylated cysteine residue to serine, C68S, in the gamma2 subunit yields a nonprenylated gamma that heterodimerizes with the beta1 subunit. The mutant betagammaC68S binds to myristoylated rGialpha1, forming a heterotrimer that is acylated in vitro with efficiency similar to that of the wild-type heterotrimer; Bos taurus [Dunphy 1996]
- PATis speciĀ¢c for palmitoyl-CoA, since myristoyl- and stearyl-CoA can compete with labeled Pal-CoA only at 10-fold higher amounts; Saccharomyces cerevisiae, Saccharomyces cerevisiae BJ3505 [Veit 2003]
- complexity of HIP14's substrate specificity, in vitro, HIP14 has PAT activity for the N-terminal fragment of htt(1-548), SNAP-25, PSD-95, GAD65, and synaptotagmin I but not for synaptotagmin VII and paralemmin; Homo sapiens [Mitchell 2006]
- palmitoyl-CoA + [Chs3]-L-cysteine -> [Chs3]-S-palmitoyl-L-cysteine + CoA; Saccharomyces cerevisiae [Gonzalez Montoro 2015]
- palmitoyl-CoA + [G protein alpha subunit Gialpha1]-L-cysteine <=> [G protein alpha subunit Gialpha1]-S-palmitoyl-L-cysteine + CoA (purified recombinant Gialpha1); Bos taurus, Chlorocebus aethiops [Dunphy 2000]
- palmitoyl-CoA + [GAD65]-L-cysteine <=> [GAD65]-S-palmitoyl-L-cysteine + CoA; Homo sapiens [Mitchell 2006]
- palmitoyl-CoA + [Gialpha1]-L-cysteine <=> [Gialpha1]-S-palmitoyl-L-cysteine + CoA (G protein alpha subunit, wild-type Gia1 and Gia1G203A mutant form heterotrimers with G protein betagammaC68S, myristoylated or not myristoylated); Rattus norvegicus [Dunphy 1996]
- palmitoyl-CoA + [Gialpha1]-L-cysteine <=> [Gialpha1]-S-palmitoyl-L-cysteine + CoA (GiR1 is myristoylated at its N-terminus and palmitoylated at an adjacent cysteine, substrate of APT1); Rattus norvegicus [Linder 2003]
- palmitoyl-CoA + [Gialpha1]-L-cysteine <=> [Gialpha1]-S-palmitoyl-L-cysteine + CoA (GiR1 is myristoylated at its amino terminus and palmitoylated at an adjacent cysteine, substrate of APT1); Saccharomyces cerevisiae [Linder 2003]
- palmitoyl-CoA + [Gialpha1]-L-cysteine <=> [Gialpha1]-S-palmitoyl-L-cysteine + CoA (recombinant myristoylated G protein alpha subunit and bovine brain betagamma subunits. G-protein substrate specificity of PAT activity, overview. wild-type Gia1 and Gia1G203A mutant form heterotrimers with G protein betagammaC68S); Bos taurus [Dunphy 1996]
- palmitoyl-CoA + [GOalpha1]-L-cysteine <=> [GOalpha1]-S-palmitoyl-L-cysteine + CoA; Bos taurus [Dunphy 1996]
- palmitoyl-CoA + [Gpa1 protein]-L-cysteine -> [Gpa1 protein]-S-palmitoyl-L-cysteine + CoA; Saccharomyces cerevisiae, Saccharomyces cerevisiae ATCC 204508 [Li 2017]
- palmitoyl-CoA + [Gpa2 protein]-L-cysteine -> [Gpa2 protein]-S-palmitoyl-L-cysteine + CoA; Saccharomyces cerevisiae, Saccharomyces cerevisiae ATCC 204508 [Li 2017]
- palmitoyl-CoA + [GSalpha1]-L-cysteine <=> [GSalpha1]-S-palmitoyl-L-cysteine + CoA (Gsa is not a myristoylated protein, but is palmitoylated at Cys3); Bos taurus [Dunphy 1996]
- palmitoyl-CoA + [htt(1-548)]-L-cysteine <=> [htt(1-548)]-S-palmitoyl-L-cysteine + CoA (N-terminal fragment of htt(1-548)); Homo sapiens [Mitchell 2006]
- palmitoyl-CoA + [Lcb4 protein]-L-cysteine -> [Lcb4 prpotein]-S-palmitoyl-L-cysteine + CoA; Saccharomyces cerevisiae, Saccharomyces cerevisiae ATCC 204508 [Li 2017]
- palmitoyl-CoA + [Meh1 protein]-L-cysteine -> [Meh1 protein]-S-palmitoyl-L-cysteine + CoA; Saccharomyces cerevisiae, Saccharomyces cerevisiae ATCC 204508 [Li 2017]
- palmitoyl-CoA + [Mnn1 protein]-L-cysteine -> [Mnn1 protein]-S-palmitoyl-L-cysteine + CoA; Saccharomyces cerevisiae, Saccharomyces cerevisiae ATCC 204508 [Li 2017]
- palmitoyl-CoA + [Mnn10 protein]-L-cysteine -> [Mnn10 protein]-S-palmitoyl-L-cysteine + CoA; Saccharomyces cerevisiae, Saccharomyces cerevisiae ATCC 204508 [Li 2017]
- palmitoyl-CoA + [Mnn11 protein]-L-cysteine -> [Mnn11 protein]-S-palmitoyl-L-cysteine + CoA; Saccharomyces cerevisiae, Saccharomyces cerevisiae ATCC 204508 [Li 2017]
- palmitoyl-CoA + [N-myristoylated G-protein alphai1]-L-cysteine <=> [N-myristoylated G-protein alphai1]-S-palmitoyl-L-cysteine + CoA; Homo sapiens, Mus musculus [Jennings 2012]
- palmitoyl-CoA + [N-myristoylated Gly-Cys-Gly tripeptide]-L-cysteine <=> [N-myristoylated Gly-Cys-Gly tripeptide]-S-palmitoyl-L-cysteine + CoA (peptide substrate si tagged via ethylenediamine with fluorescent NBD); Homo sapiens, Mus musculus [Jennings 2012]
- palmitoyl-CoA + [Pat10]-L-cysteine -> [PAT10]-S-palmitoyl-L-cysteine + CoA (product: autoacylation); Arabidopsis thaliana [Qi 2013]
- palmitoyl-CoA + [PAT14]-L-cysteine -> [PAT14]-S-palmitoyl-L-cysteine + CoA (product: autoacylation); Arabidopsis thaliana [Li 2016]
- palmitoyl-CoA + [Pfa4]-L-cysteine -> [Pfa4]-S-palmitoyl-L-cysteine + CoA (autoacylation); Saccharomyces cerevisiae [Gonzalez Montoro 2015]
- palmitoyl-CoA + [phospholemman]-L-cysteine -> [phospholemman]-S-palmitoyl-L-cysteine + CoA (product: isoform DHHC5 palmitoylates cardiac phosphoprotein phospholemman at two juxtamembrane cysteines, C40 and C42. C40 is the principal palmitoylation site); Mus musculus [Howie 2014]
- palmitoyl-CoA + [Pin2 protein]-L-cysteine -> [Pin2 protein]-S-palmitoyl-L-cysteine + CoA; Saccharomyces cerevisiae, Saccharomyces cerevisiae ATCC 204508 [Li 2017]
- palmitoyl-CoA + [protein]-L-cysteine -> [protein]-S-palmitoyl-L-cysteine + CoA; Arabidopsis thaliana [Zhou 2013]
- palmitoyl-CoA + [protein]-L-cysteine <=> [protein]-S-palmitoyl-L-cysteine + CoA; Drosophila melanogaster, Homo sapiens, Rattus norvegicus, Saccharomyces cerevisiae [Linder 2003]
- palmitoyl-CoA + [PSD-95]-L-cysteine <=> [PSD-95]-S-palmitoyl-L-cysteine + CoA (low activity); Homo sapiens [Mitchell 2006]
- palmitoyl-CoA + [PSD95]-L-cysteine <=> [Ras]-S-palmitoyl-L-cysteine + CoA; Homo sapiens [Mitchell 2006]
- palmitoyl-CoA + [Psr1 protein]-L-cysteine -> [Psr1 protein]-S-palmitoyl-L-cysteine + CoA; Saccharomyces cerevisiae, Saccharomyces cerevisiae ATCC 204508 [Li 2017]
- palmitoyl-CoA + [Ras1 protein]-L-cysteine -> [Ras1 protein]-S-palmitoyl-L-cysteine + CoA; Saccharomyces cerevisiae, Saccharomyces cerevisiae ATCC 204508 [Li 2017]
- palmitoyl-CoA + [Ras2 protein]-L-cysteine -> [Ras2 protein]-S-palmitoyl-L-cysteine + CoA; Saccharomyces cerevisiae, Saccharomyces cerevisiae ATCC 204508 [Li 2017]
- palmitoyl-CoA + [RGS4]-L-cysteine <=> [RGS4]-S-palmitoyl-L-cysteine + CoA (RGS4 is palmitoylated at two cysteine residues near its N-terminus (C2 and C12) and a cysteine residue in the RGS core domain, substrate of APT1); Rattus norvegicus [Linder 2003]
- palmitoyl-CoA + [Rho2 protein]-L-cysteine -> [Rho2 protein]-S-palmitoyl-L-cysteine + CoA; Saccharomyces cerevisiae [Li 2017]
- palmitoyl-CoA + [Rho3 protein]-L-cysteine -> [Rho3 protein]-S-palmitoyl-L-cysteine + CoA; Saccharomyces cerevisiae [Li 2017]
- palmitoyl-CoA + [rhodopsin]-L-cysteine <=> [rhodopsin]-S-palmitoyl-L-cysteine + CoA (PAT incorporates fatty acid into rhodopsin with higher efficiency, 10times higher initial rate, as compared to autoacylation, presence of deacylated, free cysteine residues in dark-adapted rhodopsin increases palmitoylation via PAT. Rhodopsin containing rod outer segment membranes prepared from fresh, dark-adapted bovine retinae); Bos taurus [Veit 1998]
- palmitoyl-CoA + [short lipid-modified cysteinyl-containing peptide]-L-cysteine <=> [short lipid-modified cysteinyl-containing peptide]-S-palmitoyl-L-cysteine + CoA (minimum requirements for substrate recognition are a free cysteine thiol adjacent to a hydrophobic lipid anchor, either myristate or farnesyl isoprenoid, overview); Bos taurus, Chlorocebus aethiops [Dunphy 2000]
- palmitoyl-CoA + [Sna4 protein]-L-cysteine -> [Sna4 protein]-S-palmitoyl-L-cysteine + CoA; Saccharomyces cerevisiae, Saccharomyces cerevisiae ATCC 204508 [Li 2017]
- palmitoyl-CoA + [SNAP-25]-L-cysteine <=> [SNAP-25]-S-palmitoyl-L-cysteine + CoA; Homo sapiens [Mitchell 2006]
- palmitoyl-CoA + [Snc1]-L-cysteine -> [Snc1]-S-palmitoyl-L-cysteine + CoA; Saccharomyces cerevisiae [Gonzalez Montoro 2015]
- palmitoyl-CoA + [Snc1]-L-cysteine <=> [Snc1]-S-palmitoyl-L-cysteine + CoA (yeast SNARES Snc1, Syn8, and Tlg1 are substrates of Swf1, palmitoylating at cysteine residues near the cytoplasmic side of their single transmembrane span); Saccharomyces cerevisiae [Mitchell 2006]
- palmitoyl-CoA + [Ste18 protein]-L-cysteine -> [Ste18 protein]-S-palmitoyl-L-cysteine + CoA; Saccharomyces cerevisiae [Li 2017]
- palmitoyl-CoA + [Swf1]-L-cysteine -> [Swf1]-S-palmitoyl-L-cysteine + CoA (autoacylation); Saccharomyces cerevisiae [Gonzalez Montoro 2015]
- palmitoyl-CoA + [Syn8]-L-cysteine -> [Syn8]-S-palmitoyl-L-cysteine + CoA; Saccharomyces cerevisiae [Gonzalez Montoro 2015]
- palmitoyl-CoA + [Syn8]-L-cysteine <=> [Syn8]-S-palmitoyl-L-cysteine + CoA (yeast SNARES Snc1, Syn8, and Tlg1 are substrates of Swf1, palmitoylating at cysteine residues near the cytoplasmic side of their single transmembrane span); Saccharomyces cerevisiae [Mitchell 2006]
- palmitoyl-CoA + [synaptotagmin I ]-L-cysteine <=> [synaptotagmin I ]-S-palmitoyl-L-cysteine + CoA; Homo sapiens [Mitchell 2006]
- palmitoyl-CoA + [Tlg1]-L-cysteine -> [Tlg1]-S-palmitoyl-L-cysteine + CoA; Saccharomyces cerevisiae [Gonzalez Montoro 2015]
- palmitoyl-CoA + [Tlg1]-L-cysteine <=> [Tlg1]-S-palmitoyl-L-cysteine + CoA (yeast SNARES Snc1, Syn8, and Tlg1 are substrates of Swf1, palmitoylating at cysteine residues near the cytoplasmic side of their single transmembrane span); Saccharomyces cerevisiae [Mitchell 2006]
- palmitoyl-CoA + [Vac8 protein]-L-cysteine -> [Vac8 protein]-S-palmitoyl-L-cysteine + CoA; Saccharomyces cerevisiae, Saccharomyces cerevisiae ATCC 204508 [Li 2017]
- palmitoyl-CoA + [Vac8]-L-cysteine <=> [Vac8]-S-palmitoyl-L-cysteine + CoA (Vac8 is a substrate of Pfa3 performing S-palmitoylation of up to three N-terminal cysteines, Vac8 is N-myristoylated at an N-terminal glycine residue. Vac8 is not palmitoylated by Akr1, Erf2/Erf4, Pfa4, or Pfa5 in vitro); Saccharomyces cerevisiae [Mitchell 2006]
- palmitoyl-CoA + [Vac8p]-L-cysteine <=> [Vac8p]-S-palmitoyl-L-cysteine + CoA (recombinant non-myristoylated His6-Vac8p and myristoylated Vac8-GST); Saccharomyces cerevisiae, Saccharomyces cerevisiae BJ3505 [Veit 2003]
- palmitoyl-CoA + [Yck1 protein]-L-cysteine -> [Yck1 protein]-S-palmitoyl-L-cysteine + CoA; Saccharomyces cerevisiae, Saccharomyces cerevisiae ATCC 204508 [Li 2017]
- palmitoyl-CoA + [Yck2 protein]-L-cysteine -> [Yck2 protein]-S-palmitoyl-L-cysteine + CoA; Saccharomyces cerevisiae [Li 2017]
- palmitoyl-CoA + [Yck3 protein]-L-cysteine -> [Yck3 protein]-S-palmitoyl-L-cysteine + CoA; Saccharomyces cerevisiae [Li 2017]
- palmitoyl-CoA + [Ycp4 protein]-L-cysteine -> [Ycp4 protein]-S-palmitoyl-L-cysteine + CoA; Saccharomyces cerevisiae [Li 2017]
- palmitoyl-CoA + [Ygl108 protein]-L-cysteine -> [Ygl108 protein]-S-palmitoyl-L-cysteine + CoA; Saccharomyces cerevisiae, Saccharomyces cerevisiae ATCC 204508 [Li 2017]
- palmitoyl-CoA + [Ykl047w protein]-L-cysteine -> [Ykl047w protein]-S-palmitoyl-L-cysteine + CoA; Saccharomyces cerevisiae [Li 2017]
- palmitoyl-CoA + [Ypl199c protein]-L-cysteine -> [Ypl199c protein]-S-palmitoyl-L-cysteine + CoA; Saccharomyces cerevisiae [Li 2017]
- palmitoyl-CoA + [Ypl236c protein]-L-cysteine -> [Ypl236c protein]-S-palmitoyl-L-cysteine + CoA; Saccharomyces cerevisiae [Li 2017]
- stearoyl-CoA + [rhodopsin]-L-cysteine <=> [rhodopsin]-S-stearoyl-L-cysteine + CoA (Rhodopsin containing rod outer segment membranes prepared from fresh, dark-adapted bovine retinae); Bos taurus [Veit 1998]

Metals and ions:
- Zinc bound in the cysteine-rich domain. Treatment of isoform DHHC3 with chelating agents in vitro leads to specific structural perturbations and activity deficits also observed in conserved cysteine mutants. The stoichiometry of zinc binding is 2 mol of zinc/mol of DHHC3 protein; Mus musculus [Gottlieb 2015]

Enzyme: EC 2.3.1.225: protein S-acyltransferase.
Class: Transferases > Acyltransferases > Transferring groups other than aminoacyl groups
Synonyms: Akr1, Akr1p, APT1, Asp-His-His-Cys motif palmitoyl transferase, At3g51390, DHHC palmitoyl transferase, DHHC protein, DHHC protein acyltransferase, DHHC-2, DHHC-21, DHHC-21 palmitoyl transferase, DHHC-3, DHHC-3 palmitoyl transferase, DHHC-7, DHHC-8, DHHC-CRD S-acyltransferase, DHHC16, DHHC17, DHHC2, DHHC3, DHHC4, DHHC5, Erf2, Erf2p, G-protein palmitoyltransferase, HIP14, palmitoyl acyltransferase, Pat, PAT10, PAT14, PAT24, Pfa3, Pfa4, protein acyl transferase, protein acyltransferase, Ras PAT, S-protein acyltransferase, SEC18p, Swf1
Protein:
- Drosophila melanogaster, Homo sapiens, Rattus norvegicus, Bos taurus, Chlorocebus aethiops, Saccharomyces cerevisiae, Saccharomyces cerevisiae BJ3505 [Linder 2003, Veit 1998, Dunphy 2000, Veit 2003, Dunphy 1996, Dunphy 2001, Jennings 2012, Fernandez-Hernando 2006, Mitchell 2006]
- genes ERF2 and AKR1; Saccharomyces cerevisiae [Linder 2003]
- genes ERF2, PFA3, SWF1, and AKR1; Saccharomyces cerevisiae [Mitchell 2006]
- AKR1 (P39010), PFA3 (P42836), PFA5 (Q03289), SWF1 (Q04629), ERF2 (Q06551), PFA4 (Q12006); Saccharomyces cerevisiae, Saccharomyces cerevisiae ATCC 204508 [Li 2017]
- DELTA-ADR (Q9C744); Arabidopsis thaliana [Wan 2017]
- PAT01 (B3DN87), PAT02 (O80685), PAT07 (Q0WQK2), PAT17 (Q3EBC2), PAT23 (Q3EC11), PAT15 (Q500Z2), PAT24 (Q52T38), PAT12 (Q5M757), PAT21 (Q6DR03), PAT10 (Q7XA86), PAT19 (Q8L5Y5), PAT14 (Q8VYP5), PAT09 (Q8VYS8), PAT16 (Q93VV0), PAT13 (Q94C49), PAT22 (Q9C533), PAT06 (Q9FLM3), PAT20 (Q9LIE4), PAT11 (Q9LIH7), PAT18 (Q9M115), PAT04 (Q9M1K5), PAT05 (Q9M306), PAT08 (Q9SB58) (PAT01 (B3DN87): 24 PAT family members; PAT02 (O80685): 24 PAT family members; PAT07 (Q0WQK2): 24 PAT family members; PAT17 (Q3EBC2): 24 PAT family members; PAT23 (Q3EC11): 24 PAT family members; PAT15 (Q500Z2): 24 PAT family members; PAT24 (Q52T38): 24 PAT family members; PAT12 (Q5M757): 24 PAT family members; PAT21 (Q6DR03): 24 PAT family members; PAT10 (Q7XA86): 24 PAT family members; PAT19 (Q8L5Y5): 24 PAT family members; PAT14 (Q8VYP5): 24 PAT family members; PAT09 (Q8VYS8): 24 PAT family members; PAT16 (Q93VV0): 24 PAT family members; PAT13 (Q94C49): 24 PAT family members; PAT22 (Q9C533): 24 PAT family members; PAT06 (Q9FLM3): 24 PAT family members; PAT20 (Q9LIE4): 24 PAT family members; PAT11 (Q9LIH7): 24 PAT family members; PAT18 (Q9M115): 24 PAT family members; PAT04 (Q9M1K5): 24 PAT family members; PAT05 (Q9M306): 24 PAT family members; PAT08 (Q9SB58): 24 PAT family members); Arabidopsis thaliana [Batistic 2012]
- PAT10 (Q7XA86); Arabidopsis thaliana [Zhou 2013, Qi 2013]
- PAT14 (Q8VYP5); Arabidopsis thaliana [Li 2016, Zhao 2016]
- PAT15 (Q500Z2); Arabidopsis thaliana [Li 2019a]
- PAT21 (Q6DR03); Arabidopsis thaliana [Li 2019b]
- PAT24 (Q52T38); Arabidopsis thaliana [Hemsley 2005]
- PAT24 (Q52T38), PAT10 (Q7XA86); Arabidopsis thaliana [Zhang 2015]
- SWF1 (Q04629), PFA4 (Q12006); Saccharomyces cerevisiae [Gonzalez Montoro 2015]
- V6U0K4; Giardia intestinalis [Quiroga 2019]
- ZDHHC16 (Q969W1), ZDHHC4 (Q9NPG8), ZDHHC2 (Q9UIJ5) (ZDHHC16 (Q969W1): ZDHC16, gene ZDHHC116; gene ZDHHC2; ZDHHC4 (Q9NPG8): ZDHC4, gene ZDHHC4; gene ZDHHC4; ZDHHC2 (Q9UIJ5): ZDHC2, gene ZDHHC2; gene ZDHHC2); Homo sapiens [Zeidman 2011]
- ZDHHC17 (Q8IUH5), ZDHHC9 (Q9Y397) (ZDHHC17 (Q8IUH5): DHHC17 or HIP14; ZDHHC9 (Q9Y397): DHHC9); Homo sapiens [Mitchell 2006]
- Zdhhc3 (Q8R173); Mus musculus [Jennings 2012, Gottlieb 2015]
- ZDHHC3 (Q9NYG2); Homo sapiens [Sharma 2017]
- Zdhhc5 (Q2THW7); Rattus norvegicus [Howie 2014]
- Zdhhc5 (Q8VDZ4); Mus musculus [Li 2010, Howie 2014]
- ZDHHC5 (Q9C0B5); Homo sapiens [Ko 2019]

References:
[Li 2010] Li, Y.; Hu, J.; Hoefer, K.; Wong, A.M.; Cooper, J.D.; Birnbaum, S.G.; Hammer, R.E.; Hofmann, S.L. DHHC5 interacts with PDZ domain 3 of post-synaptic density-95 (PSD-95) protein and plays a role in learning and memory (2010), J. Biol. Chem., 285, 13022-13031.
[Linder 2003] Linder, M. E.; Deschenes, R. J. New insights into the mechanisms of protein palmitoylation (2003), Biochemistry, 42, 4311-4320.
[Veit 1998] Veit, M.; Sachs, K.; Heckelmann, M.; Maretzki, D.; Hofmann, K. P.; Schmidt, M. F. G. Palmitoylation of rhodopsin with S-protein acyltransferase: enzyme catalyzed reaction versus autocatalytic acylation (1998), Biochim. Biophys. Acta, 1394, 90-98.
[Dunphy 2000] Dunphy, J.T.; Schroeder, H.; Leventis, R.; Greentree, W.K; Knudsen, J.K.; Silvius, J.R.; Linder, M.E. Differential effects of acyl-CoA binding protein on enzymatic and non-enzymatic thioacylation of protein and peptide substrates (2000), Biochim. Biophys. Acta, 1485, 185-198.
[Veit 2003] Veit, M.; Dietrich, L.E.P.; Ungermann, C. Biochemical characterization of the vacuolar palmitoyl acyltransferase (2003), FEBS Lett., 540, 101-105.
[Dunphy 1996] Dunphy, J. T.; Greentree, W. K.; Manahan, C. L.; Linder, M. E. G-protein palmitoyltransferase activity is enriched in plasma membranes (1996), J. Biol. Chem., 271, 7154-7159.
[Dunphy 2001] Dunphy, J. T.; Greentree, W. K.; Linder, M. E. Enrichment of G-protein palmitoyltransferase activity in low density membranes (2001), J. Biol. Chem., 276, 43300-43304.
[Jennings 2012] Jennings, B. C.; Linder, M. E. DHHC protein S-acyltransferases use similar ping-pong kinetic mechanisms but display different acyl-CoA specificities (2012), J. Biol. Chem., 287, 7236-7245.
[Fernandez-Hernando 2006] Fernandez-Hernando, C.; Fukata, M.; Bernatchez, P. N.; Fukata, Y.; Lin, M. I.; Bredt, D. S.; Sessa, W. C. Identification of Golgi-localized acyl transferases that palmitoylate and regulate endothelial nitric oxide synthase (2006), J. Cell. Biol., 174, 369-377.
[Mitchell 2006] Mitchell, D. A.; Vasudevan, A.; Linder, M. E.; Deschenes, R. J. Protein palmitoylation by a family of DHHC protein S-acyltransferases (2006), J. Lipid Res., 47, 1118-1127.
[Zeidman 2011] Zeidman, R.; Buckland, G.; Cebecauer, M.; Eissmann, P.; Davis, D.M.; Magee, A.I. DHHC2 is a protein S-acyltransferase for Lck (2011), Mol. Membr. Biol., 28, 473-486.
[Hemsley 2005] Hemsley, P. A.; Kemp, A. C.; Grierson, C. S. The TIP GROWTH DEFECTIVE1 S-acyl transferase regulates plant cell growth in Arabidopsis (2005), Plant Cell, 17, 2554-2563.
[Batistic 2012] Batistic, O. Genomics and localization of the Arabidopsis DHHC-CRD S-acyltransferase protein family (2012), Plant Physiol., 160, 1597-1612.
[Zhou 2013] Zhou, L.Z.; Li, S.; Feng, Q.N.; Zhang, Y.L.; Zhao, X.; Zeng, Y.L.; Wang, H.; Jiang, L.; Zhang, Y. Protein S-acyl transferase10 is critical for development and salt tolerance in Arabidopsis (2013), Plant Cell, 25, 1093-1107.
[Zhang 2015] Zhang, Y.L.; Li, E.; Feng, Q.N.; Zhao, X.Y.; Ge, F.R.; Zhang, Y.; Li, S. Protein palmitoylation is critical for the polar growth of root hairs in Arabidopsis (2015), BMC Plant Biol., 15, 50.
[Gonzalez Montoro 2015] Gonzalez Montoro, A.; Chumpen Ramirez, S.; Valdez Taubas, J. The canonical DHHC motif is not absolutely required for the activity of the yeast S-acyltransferases Swf1 and Pfa4 (2015), J. Biol. Chem., 290, 22448-22459.
[Gottlieb 2015] Gottlieb, C.D.; Zhang, S.; Linder, M.E. The cysteine-rich domain of the DHHC3 palmitoyltransferase is palmitoylated and contains tightly bound zinc (2015), J. Biol. Chem., 290, 29259-29269.
[Qi 2013] Qi, B.; Doughty, J.; Hooley, R. A Golgi and tonoplast localized S-acyl transferase is involved in cell expansion, cell division, vascular patterning and fertility in Arabidopsis (2013), New Phytol., 200, 444-456.
[Li 2016] Li, Y.; Scott, R.; Doughty, J.; Grant, M.; Qi, B. Protein S-acyltransferase 14: a specific role for palmitoylation in leaf senescence in Arabidopsis (2016), Plant Physiol., 170, 415-428.
[Howie 2014] Howie, J.; Reilly, L.; Fraser, N.J.; Vlachaki Walker, J.M.; Wypijewski, K.J.; Ashford, M.L.; Calaghan, S.C.; McClafferty, H.; Tian, L.; Shipston, M.J.; Boguslavskyi, A.; Shattock, M.J.; Fuller, W. Substrate recognition by the cell surface palmitoyl transferase DHHC5 (2014), Proc. Natl. Acad. Sci. USA, 111, 17534-17539.
[Zhao 2016] Zhao, X.Y.; Wang, J.G.; Song, S.J.; Wang, Q.; Kang, H.; Zhang, Y.; Li, S. Precocious leaf senescence by functional loss of PROTEIN S-ACYL TRANSFERASE14 involves the NPR1-dependent salicylic acid signaling (2016), Sci. Rep., 6, 20309.
[Sharma 2017] Sharma, C.; Wang, H.X.; Li, Q.; Knoblich, K.; Reisenbichler, E.S.; Richardson, A.L.; Hemler, M.E. Protein acyltransferase DHHC3 regulates breast tumor growth, oxidative stress, and senescence (2017), Cancer Res., 77, 6880-6890 .
[Ko 2019] Ko, P.J.; Woodrow, C.; Dubreuil, M.M.; Martin, B.R.; Skouta, R.; Bassik, M.C.; Dixon, S.J. A ZDHHC5-GOLGA7 protein acyltransferase complex promotes nonapoptotic cell death (2019), Cell Chem. Biol., 26, 1716-1724 .
[Li 2017] Li, Y.; Qi, B. Progress toward understanding protein S-acylation Prospective in plants (2017), Front. Plant Sci., 8, 346 .
[Li 2019a] Li, Y.; Xu, J.; Li, G.; Wan, S.; Batistic, O.; Sun, M.; Zhang, Y.; Scott, R.; Qi, B. Protein S-acyl transferase 15 is involved in seed triacylglycerol catabolism during early seedling growth in Arabidopsis (2019), J. Exp. Bot., 70, 5205-5216 .
[Quiroga 2019] Quiroga, R.; Valdez Taubas, J. Bioinformatic identification of functionally and structurally relevant residues and motifs in protein S-acyltransferases (2019), Methods Mol. Biol., 2009, 191-199 .
[Li 2019b] Li, Y.; Li, H.J.; Morgan, C.; Bomblies, K.; Yang, W.; Qi, B. Both male and female gametogenesis require a fully functional protein S-acyl transferase 21 in Arabidopsis thaliana (2019), Plant J., 100, 754-767 .
[Wan 2017] Wan, Z.Y.; Zhang, Y.; Li, S. Protein S-acyl transferase 4 controls nucleus position during root hair tip growth (2017), Plant Signal. Behav., 12, e1311438 .